Organism: Yersinia ruckeri

Sub-pathway: chorismate from D-erythrose 4-phosphate and phosphoenolpyruvate
Step 6 of 7: 3-phosphoshikimate 1-carboxyvinyltransferase, gene aroA, UniProt Q93ED4, EC 2.5.1.19
  3-phosphoshikimate + phosphoenolpyruvate => 5-O-(1-carboxyvinyl)-3-phosphoshikimate + phosphate [RHEA:21256]
  Location: Cytoplasm
  Evidence for the pathway: by sequence model

Pathway: chorismate biosynthesis (metabolic intermediate biosynthesis) in Yersinia ruckeri.
